# MISCELLANEOUS_MEMBRANE_PROTEIN_FAMILIES_BAX_INHIBITOR-1_/_TEGT_PROTEIN_HOMOLOG_FAMILY

Organism: Arabidopsis thaliana
Source: PlantGSEA

Miscellaneous Membrane Protein Families ,Bax inhibitor-1 / TEGT protein homolog family

Genes (14):
- ALMT1 (aluminum-activated malate transporter 1)
- ALMT12 (aluminum-activated, malate transporter 12)
- ALMT6 (aluminum activated malate transporter family protein)
- ALMT9 (aluminum-activated malate transporter 9)
- AT1G08440 (aluminum activated malate transporter family protein)
- AT1G18420 (aluminum activated malate transporter family protein)
- AT1G25480 (aluminum activated malate transporter family protein)
- AT1G68600 (aluminum activated malate transporter family protein)
- AT2G27240 (aluminum activated malate transporter family protein)
- AT3G11680 (aluminum activated malate transporter family protein)
- AT4G00910 (aluminum activated malate transporter family protein)
- AT4G17585 (aluminum activated malate transporter family protein)
- AT5G46600 (aluminum activated malate transporter family protein)
- AT5G46610 (aluminum activated malate transporter family protein)

Collection: other
